SynGO synapse annotation of Ptk2b
GO-CAM causal activity model. Organism: Rattus norvegicus.
Rationale: Fig.1 Detected in spine with antibodies that detect activated FAK2 (pPyk2) anti-Pyk2 antibody (#05-488) @ http://www.merckmillipore.com/NL/en/product/Anti-Pyk2/CAK-Antibody-clone-74,MM_NF-05-488. Experimental description: "Acute transverse hippocampal slices (350 μm) were prepared from young adult (30- to 60-d-old) male Sprague Dawley rats using a Leica Vibroslicer (VT 1000S) or McIlwain tissue chopper, as described previously (Kramár et al., 2002, 2006; Chen et al., 2007)."

Annotated activities:
1. activity of Ptk2b [confocal microscopy, immunodetection assay: PMID 22973009]
   occurs in: postsynapse (part of glutamatergic synapse (part of hippocampal formation)) [PMID 22973009]

Gene products: Ptk2b